A KEGG ortholog group

Diseases
Joubert syndrome and related disorders (H00530)

Functional classification
KEGG Orthology (KO) > Brite Hierarchies > Protein families: signaling and cellular processes > Cilium and associated proteins
Cilium and associated proteins > Primary cilia and associated proteins > Other primary cilia associated proteins

Name of this ortholog: primary cilium assembly protein FAM149
KEGG ortholog K24653
Symbol: FAM149

Genes in model organisms
Homo sapiens (human): FAM149A, FAM149B1
Mus musculus (house mouse): Fam149b, Fam149a
Rattus norvegicus (rat): Fam149b1, Fam149a
Danio rerio (zebrafish): fam149a, fam149b1

References
Shaheen R et al. Bi-allelic Mutations in FAM149B1 Cause Abnormal Primary Cilium and a Range of Ciliopathy Phenotypes in Humans. Am J Hum Genet 104:731-737 (2019) doi:10.1016/j.ajhg.2019.02.018
